Chondroitin sulfate
KEGG drug group DG00762

## Members
C00607  Chondroitin sulfate
D00080  Chondroitin sulfate A (JAN)
D04078  Chondroitin sulfate sodium (JAN)  <JP>

## Comment
ATC code: M01AX25
